# Endoplasmic reticulum;Nuclear membrane
Organism: Homo sapiens
Source: HPA subcellular, main location

Members (6):
1. CERS2, CES3, CYTL1, DNAJB12, EBP, TMEM109